# Rubitecan (USAN/INN)
KEGG drug D04031

[Properties]
* Formula: C20H15N3O6
* Exact mass: 393.0961
* Mol weight: 393.35

[Efficacy]
* Antineoplastic, Topoisomerase I inhibitor

[Targets]
* TOP1

[Class]
* Antineoplastic
* DG01529  Topoisomerase inhibitor
* DG01526  Topoisomerase I inhibitor

[Classification]
* Drug groups > Antineoplastic > DG01529  Topoisomerase inhibitor > DG01526  Topoisomerase I inhibitor
* Target-based classification of drugs > Enzymes > Isomerases (EC5) > DNA topoisomerase > TOP1

[Comment]
* Camptothecine derivative

[Cross-references]
* CAS: 91421-42-0
* PubChem: 17398012
* LigandBox: D04031
